A KEGG ortholog group

This ortholog is pulmonary surfactant-associated protein B.
KEGG ortholog K26067
Symbol: SFTPB

Genes in model organisms
- Homo sapiens (human): SFTPB
